The YibE/F (YibE/F) Family (TC 9.B.141)

Transporter Classification Database family. Class 9: Incompletely Characterized Transport Systems; subclass 9.B: Putative transport proteins. 3 transport systems.

9.B.141.1.1  Uncharacterized protein of 513 aas and 8 TMSs in a 1 + 7 TMS arrangement.
Example: YibE/F homologue of Streptomyces coelicolor [Actinobacteria]
Protein: Q9X9U1 - Putative membrane protein - Streptomyces coelicolor (strain ATCC BAA-471 / A3(2) / M145) - 8 TMS

9.B.141.1.2  YibE/F family homologue (254 aas; 6 TMSs)
Example: YibE/F protein of Lactobacillus plantarum [Firmicutes]
Protein: H3P2R4 - Hypothetical membrane protein, YibE/F family - Lactobacillus plantarum subsp. plantarum NC8 - 6 TMS

9.B.141.1.3  Uncharacterized protein of 355 aas and 9 TMSs
Example: UP of Lactobacillus rhamnosus
Protein: C7TAQ3 - Uncharacterized protein - Lactobacillus rhamnosus (strain ATCC 53103 / GG) - 9 TMS